Reactions of EC class 1.3.99 outside named pathways (BKMS-react)

1. cyclohexanone + acceptor = cyclohex-2-enone + reduced acceptor
   enzyme: cyclohexanone dehydrogenase (EC 1.3.99.14)
   note: natural substrates, generic
   ids: KEGG R02234; MetaCyc CYCLOHEXANONE-DEHYDROGENASE-RXN; BRENDA BR1224
2. Isoquinoline + acceptor + H2O = isoquinolin-1(2H)-one + reduced acceptor
   enzyme: Isoquinoline 1-oxidoreductase (EC 1.3.99.16)
   note: natural substrates, generic
   ids: KEGG R05151; MetaCyc 1.3.99.16-RXN; BRENDA BR1226
3. quinoline + acceptor + H2O = quinolin-2(1H)-one + reduced acceptor
   enzyme: quinoline 2-oxidoreductase (EC 1.3.99.17)
   note: natural substrates, generic
   ids: KEGG R05152; MetaCyc 1.3.99.17-RXN; BRENDA BR1227
4. Quinaldate + acceptor + H2O = kynurenate + reduced acceptor
   enzyme: quinaldate 4-oxidoreductase (EC 1.3.99.18)
   note: natural substrates, generic
   ids: KEGG R03687; MetaCyc 1.3.99.18-RXN; BRENDA BR1228
5. quinoline-4-carboxylate + acceptor + H2O = 2-oxo-1,2-dihydroquinoline-4-carboxylate + reduced acceptor
   enzyme: quinoline-4-carboxylate 2-oxidoreductase (EC 1.3.99.19)
   note: natural substrates, generic
   ids: KEGG R05183; MetaCyc 1.3.99.19-RXN; BRENDA BR1229
6. a 3-oxosteroid + acceptor = a 3-oxo-DELTA1-steroid + reduced acceptor
   enzyme: 3-oxosteroid 1-dehydrogenase (EC 1.3.99.4)
   note: natural substrates, generic
   ids: KEGG R03748; MetaCyc 3-OXOSTEROID-1-DEHYDROGENASE-RXN; BRENDA BR36853,BS370166
7. a 3-oxo-5alpha-steroid + acceptor = a 3-oxo-DELTA4-steroid + reduced acceptor
   enzyme: 3-oxo-5alpha-steroid 4-dehydrogenase (acceptor) (EC 1.3.99.5)
   note: general reaction (see R01834, R02497 and R04827); natural substrates, generic
   ids: KEGG R02643; MetaCyc RXN-13682; BRENDA BR36854
8. a 3-oxo-5beta-steroid + acceptor = a 3-oxo-DELTA4-steroid + reduced acceptor
   enzyme: 3-oxo-5beta-steroid 4-dehydrogenase (EC 1.3.99.6)
   note: general reaction; natural substrates, generic
   ids: KEGG R02642; MetaCyc 3-OXO-5-BETA-STEROID-4-DEHYDROGENASE-RXN; BRENDA BR36855
9. all-trans-zeta-carotene + 2 acceptor = all-trans-lycopene + 2 reduced acceptor
   enzyme: all-trans-zeta-carotene desaturase (EC 1.3.99.26)
   note: natural substrates, generic
   ids: MetaCyc RXN-12411; BRENDA BR49669
10. 15-cis-phytoene + 3 acceptor = all-trans-neurosporene + 3 reduced acceptor
   enzyme: phytoene desaturase (neurosporene-forming) (EC 1.3.99.28)
   note: natural substrates, generic
   ids: MetaCyc RXN-12247; BRENDA BR49673,BS415132
11. 15-cis-phytoene + 2 acceptor = all-trans-zeta-carotene + 2 reduced acceptor
   enzyme: phytoene desaturase (neurosporene-forming) (EC 1.3.99.28); phytoene desaturase (zeta-carotene-forming) (EC 1.3.99.29)
   note: natural substrates, generic
   ids: MetaCyc RXN-12410; BRENDA BR49676
12. 15-cis-phytoene + 5 acceptor = all-trans-3,4-didehydrolycopene + 5 reduced acceptor
   enzyme: phytoene desaturase (3,4-didehydrolycopene-forming) (EC 1.3.99.30)
   note: natural substrates, generic
   ids: MetaCyc RXN-12413; BRENDA BR49677
13. 15-cis-phytoene + 4 acceptor = all-trans-lycopene + 4 reduced acceptor
   enzyme: phytoene desaturase (lycopene-forming) (EC 1.3.99.31)
   note: natural substrates, generic
   ids: MetaCyc RXN-12414; BRENDA BR49679
14. dihydrourocanate + acceptor = urocanate + reduced acceptor
   enzyme: urocanate reductase (EC 1.3.99.33)
   note: natural substrates, generic
   ids: MetaCyc RXN-14236; BRENDA BR50511
15. carotenoid beta-end group + 2 acceptor = carotenoid phi-end group + 2 reduced acceptor
   enzyme: carotenoid phi-ring synthase (EC 1.3.99.39)
   note: natural substrates, generic
   ids: MetaCyc RXN-19143; BRENDA BR52390
16. carotenoid beta-end group + 2 acceptor = carotenoid chi-end group + 2 reduced acceptor
   enzyme: carotenoid chi-ring synthase (EC 1.3.99.40)
   note: natural substrates, generic
   ids: MetaCyc RXN-19144; BRENDA BR52391
17. 3-(methylsulfanyl)propanoyl-CoA + acceptor = 3-(methylsulfanyl)acryloyl-CoA + reduced acceptor
   enzyme: 3-(methylsulfanyl)propanoyl-CoA 2-dehydrogenase (EC 1.3.99.41)
   note: natural substrates, generic
   ids: BRENDA BR51103,BS427300
18. succinate + acceptor = fumarate + reduced acceptor
   enzyme:  (EC 1.3.99)
   note: natural substrates
   ids: KEGG R00412; SABIO-RK 257; BRENDA BS371176
19. beta-carotene + 2 acceptor = isoneriatene + 2 reduced acceptor
   enzyme: carotenoid phi-ring synthase (EC 1.3.99.39)
   note: multi-step reaction   see R07857 R07858; natural substrates, multi-step reaction, generic
   ids: KEGG R07560; BRENDA BS443241
20. Sphinganine + FAD <=> FADH2 + Sphingosine
   enzyme:  (EC 1.3.99)
   note: natural substrates
   ids: KEGG R02979
21. 3alpha,7alpha-Dihydroxy-5beta-cholestanoyl-CoA + FAD <=> (24E)-3alpha,7alpha-Dihydroxy-5beta-cholest-24-enoyl-CoA + FADH2
   enzyme:  (EC 1.3.99)
   note: natural substrates
   ids: KEGG R04547
22. 3alpha,7alpha,12alpha-Trihydroxy-5beta-cholestanoyl-CoA + FAD <=> (24E)-3alpha,7alpha,12alpha-Trihydroxy-5beta-cholest-24-enoyl-CoA + FADH2
   enzyme:  (EC 1.3.99)
   note: natural substrates
   ids: KEGG R04592
23. 4-Cholesten-7alpha,12alpha-diol-3-one + Reduced acceptor <=> 7alpha,12alpha-Dihydroxy-5alpha-cholestan-3-one + Acceptor
   enzyme: 3-oxo-5alpha-steroid 4-dehydrogenase (acceptor) (EC 1.3.99.5)
   note: natural substrates, generic
   ids: KEGG R04827
24. Protoporphyrinogen IX + 3 Acceptor <=> Protoporphyrin + 3 Reduced acceptor
   enzyme:  (EC 1.3.99)
   note: natural substrates, generic
   ids: 
25. cholest-4-en-3-one + oxidized electron carrier = cholesta-1,4-dien-3-one + reduced two electron carrier
   enzyme: 3-oxosteroid 1-dehydrogenase (EC 1.3.99.4)
   note: natural substrates, generic
   ids: MetaCyc RXN-12690
26. 3-oxo-23,24-bisnorchol-4-en-22-oyl-CoA + oxidized electron carrier = 3-oxo-23,24-bisnorchol-1,4-dien-22-yl-CoA + reduced two electron carrier
   enzyme: 3-oxosteroid 1-dehydrogenase (EC 1.3.99.4)
   note: natural substrates, generic
   ids: MetaCyc RXN-12741
27. quinolin-6-ol + oxidized electron carrier + H2O = 6-hydroxyquinolin-2(1H)-one + reduced two electron carrier
   enzyme: quinoline 2-oxidoreductase (EC 1.3.99.17)
   note: natural substrates, generic
   ids: MetaCyc RXN-14152
28. quinolin-7-ol + oxidized electron carrier + H2O = 7-hydroxyquinolin-2(1H)-one + reduced two electron carrier
   enzyme: quinoline 2-oxidoreductase (EC 1.3.99.17)
   note: natural substrates, generic
   ids: MetaCyc RXN-14153
29. 8-hydroxyquinoline + oxidized electron carrier + H2O = 8-hydroxyquinolin-2(1H)-one + reduced two electron carrier
   enzyme: quinoline 2-oxidoreductase (EC 1.3.99.17)
   note: natural substrates, generic
   ids: MetaCyc RXN-14154
30. 4-methylquinoline + oxidized electron carrier + H2O = 4-methylquinolin-2(1H)-one + reduced two electron carrier
   enzyme: quinoline 2-oxidoreductase (EC 1.3.99.17)
   note: natural substrates, generic
   ids: MetaCyc RXN-14155
31. 8-methylquinoline + oxidized electron carrier + H2O = 8-methylquinolin-2(1H)-one + reduced two electron carrier
   enzyme: quinoline 2-oxidoreductase (EC 1.3.99.17)
   note: natural substrates, generic
   ids: MetaCyc RXN-14156
32. 8-choloroquinoline + oxidized electron carrier + H2O = 8-chloroquinolin-2(1H)-one + reduced two electron carrier
   enzyme: quinoline 2-oxidoreductase (EC 1.3.99.17)
   note: natural substrates, generic
   ids: MetaCyc RXN-14159
33. [cypemycin] C-terminal L-Cys-L-Leu-L-Val-L-Cys + H+ + oxidized electron carrier = C-terminal C3.19,S21-[cyclocypemycin]-L-Ala-L-Leu-L-valinamide + CO2 + hydrogen sulfide + reduced two electron carrier
   enzyme: cypemycin cysteine dehydrogenase (decarboxylating) (EC 1.3.99.36)
   note: natural substrates, generic, protein
   ids: MetaCyc RXN-15241
34. 3,8-divinyl protochlorophyllide a + oxidized electron carrier = chlorophyll c2 + reduced two electron carrier
   enzyme:  (EC 1.3.99)
   note: natural substrates, generic
   ids: MetaCyc RXN-17487
35. methanophenazine + oxidized electron carrier = 2-(geranylfernesyl)phenazine + reduced two electron carrier
   enzyme:  (EC 1.3.99)
   note: This is a hypothetical reaction in the biosynthesis of |FRAME: CPD-7323|. According to the proposed model, the polyprenyl side-chain of methanophenazine is transferred from |FRAME: ALL-TRANS-PENTAPRENYL-DIPHOSPHATE| (GFPP) to |FRAME: CPD-9546|, followed by the selective reduction of its double bond at position 2 |CITS: [9555882]|.; natural substrates, generic
   ids: MetaCyc RXN-18524
36. coprostanol + oxidized electron carrier = coprostanone + reduced two electron carrier
   enzyme:  (EC 1.3.99)
   note: natural substrates, generic
   ids: MetaCyc RXN-19520
37. 25-hydroxycholest-4-en-3-one + oxidized electron carrier = 25-hydroxycholesta-1,4-dien-3-one + reduced two electron carrier
   enzyme: 3-oxosteroid 1-dehydrogenase (EC 1.3.99.4)
   note: natural substrates, generic
   ids: MetaCyc RXN-21431
38. 3-(methylsulfanyl)propanoyl-CoA + FAD = 3-(methylsulfanyl)acryloyl-CoA + FADH2
   enzyme: 3-(methylsulfanyl)propanoyl-CoA 2-dehydrogenase (EC 1.3.99.41)
   note: natural substrates
   ids: BRENDA BS461476
39. all-trans-neurosporene + FAD = all-trans-lycopene + FADH2
   enzyme: phytoene desaturase (neurosporene-forming) (EC 1.3.99.28); phytoene desaturase (lycopene-forming) (EC 1.3.99.31)
   note: natural substrates
   ids: BRENDA BS424638
40. urocanate + FADH2 = dihydrourocanate + FAD
   enzyme: urocanate reductase (EC 1.3.99.33)
   note: natural substrates
   ids: BRENDA BS460252
41. glutaryl-CoA + FAD = glutaconyl-CoA + FADH2
   enzyme: glutaryl-CoA dehydrogenase (acceptor) (EC 1.3.99.32)
   note: natural substrates
   ids: BRENDA BS413391
42. citronellyl-CoA + FAD = cis-geranyl-CoA + FADH2
   enzyme: citronellyl-CoA dehydrogenase (EC 1.3.99.B2)
   note: natural substrates
   ids: BRENDA BR49069
43. all-trans-zeta-carotene + FAD = all-trans-neurosporene + FADH2
   enzyme: phytoene desaturase (neurosporene-forming) (EC 1.3.99.28); phytoene desaturase (lycopene-forming) (EC 1.3.99.31)
   note: natural substrates
   ids: BRENDA BS424642
44. all-trans-phytofluene + FAD = all-trans-zeta-carotene + FADH2
   enzyme: phytoene desaturase (neurosporene-forming) (EC 1.3.99.28); phytoene desaturase (lycopene-forming) (EC 1.3.99.31)
   note: natural substrates
   ids: BRENDA BS424641
45. 4-androstene-3,17-dione + FAD = 1,4-androstadiene-3,17-dione + FADH2
   enzyme: 3-oxosteroid 1-dehydrogenase (EC 1.3.99.4)
   note: natural substrates
   ids: BRENDA BS424574
46. 15-cis-phytoene + FAD = all-trans-phytofluene + FADH2
   enzyme: phytoene desaturase (neurosporene-forming) (EC 1.3.99.28); phytoene desaturase (lycopene-forming) (EC 1.3.99.31)
   note: natural substrates
   ids: BRENDA BS424452
47. all-trans-13,14-dihydroretinol + FAD = all-trans-retinol + FADH2
   enzyme: all-trans-retinol 13,14-reductase (EC 1.3.99.23)
   note: natural substrates
   ids: BRENDA BS460130
48. urocanate + reduced methyl viologen + H+ = dihydrourocanate + methyl viologen
   enzyme: urocanate reductase (EC 1.3.99.33)
   note: natural substrates, generic
   ids: BRENDA BS422131
49. all-trans-13,14-dihydroretinol + NAD+ = all-trans-retinol + NADH + H+
   enzyme: all-trans-retinol 13,14-reductase (EC 1.3.99.23)
   note: natural substrates
   ids: BRENDA BS460131
50. all-trans-13,14-dihydroretinol + NADP+ = all-trans-retinol + NADPH + H+
   enzyme: all-trans-retinol 13,14-reductase (EC 1.3.99.23)
   note: natural substrates
   ids: BRENDA BS460132
51. cypemycin(1-18)-L-Cys-L-Leu-L-Val-L-Cys + acceptor = C3.19,S21-cyclocypemycin(1-18)-L-Ala-L-Leu-N-thioethenyl-L-valinamide + CO2 + H2S + reduced acceptor
   enzyme: cypemycin cysteine dehydrogenase (decarboxylating) (EC 1.3.99.36)
   note: natural substrates, generic
   ids: BRENDA BR51023
52. deoxycorticosterone + reduced acceptor = 21-hydroxy-5alpha-pregnan-3,20-dione + acceptor
   enzyme: 3-oxo-5alpha-steroid 4-dehydrogenase (acceptor) (EC 1.3.99.5)
   note: natural substrates, generic
   ids: BRENDA BS370928
53. an archaeal alpha,omega-reduced dolichyl phosphate + acceptor = an archaeal alpha-reduced dolichyl phosphate + reduced acceptor
   enzyme: dolichyl phosphate omega-isoprene reductase (EC 1.3.99.B15)
   note: natural substrates, generic
   ids: BRENDA BR51447
54. all-trans-phytoene + acceptor = all-trans-lycopene + reduced acceptor
   enzyme: phytoene desaturase (zeta-carotene-forming) (EC 1.3.99.29)
   note: natural substrates, generic
   ids: BRENDA BS413253
55. all-trans-phytofluene + 3 acceptor = all-trans-lycopene + 3 reduced acceptor
   enzyme: phytoene desaturase (lycopene-forming) (EC 1.3.99.31)
   note: natural substrates, generic
   ids: BRENDA BS413254
56. testosterone + reduced acceptor = 5alpha-dihydrotestosterone + acceptor
   enzyme: 3-oxo-5alpha-steroid 4-dehydrogenase (acceptor) (EC 1.3.99.5)
   note: natural substrates, generic
   ids: BRENDA BS258869
57. progesterone + reduced acceptor = 5alpha-pregnan-3,20-dione + acceptor
   enzyme: 3-oxo-5alpha-steroid 4-dehydrogenase (acceptor) (EC 1.3.99.5)
   note: natural substrates, generic
   ids: BRENDA BS438426
58. progesterone + reduced acceptor = pregnane-3,20-dione + acceptor
   enzyme: 3-oxo-5alpha-steroid 4-dehydrogenase (acceptor) (EC 1.3.99.5)
   note: natural substrates, generic
   ids: BRENDA BS371125
59. menaquinone-7 with partially saturated prenyl side chain + acceptor = menaquinone-7 + reduced acceptor
   enzyme: menaquinone-7 reductase (acceptor) (EC 1.3.99.B12)
   note: natural substrates, generic
   ids: BRENDA BR50735
60. 9alpha-hydroxy-4-androstene-3,17-dione + acceptor = 9alpha-hydroxy-1,4-androstadiene 3,17-dione + reduced acceptor
   enzyme: 3-oxosteroid 1-dehydrogenase (EC 1.3.99.4)
   note: natural substrates, generic
   ids: BRENDA BS370840
61. (R)-all-trans-13,14-dihydroretinol + acceptor = all-trans-retinol + reduced acceptor
   enzyme: all-trans-retinol 13,14-reductase (EC 1.3.99.23)
   note: natural substrates, generic
   ids: BRENDA BS413148
62. 10'-apo-beta-carotene-3,10'-diol + acceptor = 11',12'-dihydro-10'-apo-beta-carotene-3,10'-diol + reduced acceptor
   enzyme: all-trans-retinol 13,14-reductase (EC 1.3.99.23)
   note: natural substrates, generic
   ids: BRENDA BS460063